Published model iMO1056: Glutathione metabolism
Organism: Pseudomonas aeruginosa PAO1
1 reaction and 1 gene.
The model file names no subsystems; reactions are grouped by the subsystem or pathway that their identifiers have in BiGG, VMH, KEGG or MetaCyc, so a group may be only a fragment of its pathway.

- 2 Reduced glutathione + NADP+ <=> Oxidized glutathione + H+ + NADPH in the cytosol. glutathione-disulfide reductase, encoded by gor.